Reaction: diamine + O2 + H2O = NH4(+) + a secondary aliphatic amine + H2O2
Not balanced or not checked.
Compounds:
- diamine (MNXM50336; chebi:23666)
- O2 (MNXM735438; chebi:15379), O2, charge 0, SMILES O=O
- H2O (WATER; mnx:WATER), H2O, charge 0, SMILES [H]O[H]
- NH4(+) (MNXM729302; chebi:28938), H4N, charge 1, SMILES [H][N+]([H])([H])[H]
- a secondary aliphatic amine (MNXM731502; chebi:58855), CH4N*2, charge 1, SMILES [*]C[NH2+][*]
- H2O2 (MNXM732620; chebi:16240), H2O2, charge 0, SMILES [H]OO[H]

The same reaction in each source database:
- ModelSEED: H2O + O2 + Diamines = NH3 + H2O2 + Monoamines
- ModelSEED: H2O + O2 + Diamines = H2O2 + NH4+ + Monoamines

Names: RXN-9599.c; diamine oxidase
EC numbers: 1.4.3.22 (diamine oxidase)
Source identifiers: ModelSEED rxn25693, ModelSEED rxn46623
MetaNetX MNXR177512
